IMP biosynthesis via de novo pathway in Thermococcus gammatolerans (strain DSM 15229 / JCM 11827 / EJ3)

Class: Purine metabolism

Sub-pathway: 5-amino-1-(5-phospho-D-ribosyl)imidazole from N(2)-formyl-N(1)-(5-phospho-D-ribosyl)glycinamide
Step 1 of 2: Phosphoribosylformylglycinamidine synthase subunit PurL, gene purL (TGAM_0756), UniProt C5A4U6, EC 6.3.5.3
  N(2)-formyl-N(1)-(5-phospho-beta-D-ribosyl)glycinamide + L-glutamine + ATP + H2O = 2-formamido-N(1)-(5-O-phospho-beta-D-ribosyl)acetamidine + L-glutamate + ADP + phosphate + H(+) [RHEA:17129]
  Location: Cytoplasm
  Function: Part of the phosphoribosylformylglycinamidine synthase complex involved in the purines biosynthetic pathway. Catalyzes the ATP-dependent conversion of formylglycinamide ribonucleotide (FGAR) and glutamine to yield formylglycinamidine ribonucleotide (FGAM) and glutamate. The FGAM synthase complex is composed of three subunits. PurQ produces an ammonia molecule by converting glutamine to glutamate. PurL transfers the ammonia molecule to FGAR to form FGAM in an ATP-dependent manner. PurS interacts with PurQ and PurL and is thought to assist in the transfer of the ammonia molecule from PurQ to PurL.
  Evidence for the pathway: by sequence model
Step 2 of 2: Phosphoribosylformylglycinamidine cyclo-ligase, gene purM (TGAM_0637), UniProt C5A4H7, EC 6.3.3.1
  2-formamido-N(1)-(5-O-phospho-beta-D-ribosyl)acetamidine + ATP = 5-amino-1-(5-phospho-beta-D-ribosyl)imidazole + ADP + phosphate + H(+) [RHEA:23032]
  Location: Cytoplasm
  Evidence for the pathway: by sequence model

Sub-pathway: N(1)-(5-phospho-D-ribosyl)glycinamide from 5-phospho-alpha-D-ribose 1-diphosphate
Step 2 of 2: Phosphoribosylamine--glycine ligase, gene purD (TGAM_0750), UniProt C5A4U0, EC 6.3.4.13
  5-phospho-beta-D-ribosylamine + glycine + ATP = N(1)-(5-phospho-beta-D-ribosyl)glycinamide + ADP + phosphate + H(+) [RHEA:17453]
  Cofactors: Mg(2+), Mn(2+)
  Evidence for the pathway: by sequence model
